Organism: Mesomycoplasma hyopneumoniae (Mycoplasma hyopneumoniae)

Sub-pathway: D-glyceraldehyde 3-phosphate from glycerone phosphate
Step 1 of 1: Triosephosphate isomerase, gene tpiA, UniProt P0C0J5, EC 5.3.1.1
  D-glyceraldehyde 3-phosphate = dihydroxyacetone phosphate [RHEA:18585]
  Location: Cytoplasm
  Function: Involved in the gluconeogenesis. Catalyzes stereospecifically the conversion of dihydroxyacetone phosphate (DHAP) to D-glyceraldehyde-3-phosphate (G3P).
  Evidence for the pathway: by sequence model

Pathway: glycolysis (carbohydrate degradation) in Mesomycoplasma hyopneumoniae (Mycoplasma hyopneumoniae).
